Schematic model for the mechanisms of berberine-induced reversion of lapatinib resistance
Berberine reverses lapatinib resistance of HER2-positive breast cancer cells by increasing the level of ROS. Ruohan Zhang, et al. Cancer Biol Ther. 2016;17(9):925-934. PMC5036410, F6

Schematic model for the mechanisms of berberine-induced reversion of lapatinib resistance. Lapatinib activated both the c-Myc/Nrf2 pathway and GSK-3β to stabilize Nrf2 and maintain a low level of ROS. Berberine upset the ROS balance by downregulating c-Myc.

Candidate Homo sapiens genes, from OCR of the figure and alias matching: MAF, MYC, GSK3B
